Pathway figure: The PTEN/AKT Pathway in NOTCH1-induced leukemia
Paper: The role of the PTEN/AKT Pathway in NOTCH1-induced leukemia. Teresa Palomero, et al. Cell Cycle. ;7(8):965-970. PMC2600414, F1
Text mining of the figure suggests these Homo sapiens genes: AKT3, AKT1, NOTCH2, NOTCH1, AKT2, NOTCH4, MYC, HES1, NOTCH3

Caption: A. NOTCH1 controls leukemic cell growth through multiple overlapping mechanisms including activation of target genes, upregulation of MYC and downregulation of PTEN via HES1. B. Mutational loss of PTEN induces constitutive activation of AKT and uncouples NOTCH1 signaling from the PI3K-AKT pathway. Thus, PTEN-null T-ALL cells become insensitive to inhibition of NOTCH1 signaling with GSIs.
